An enzyme

Reaction:
- (2E,6E)-farnesyl diphosphate + H2O = alpha-eudesmol + diphosphate

Reactions in KEGG:
- trans,trans-Farnesyl diphosphate + H2O <=> alpha-Eudesmol + Diphosphate (R09788)

Substrates:
- (2E,6E)-farnesyl diphosphate; H2O

Products:
- alpha-eudesmol; diphosphate

The enzyme described above: alpha-eudesmol synthase
EC 4.2.3.85
Class: Lyases > Carbon-oxygen lyases > Acting on phosphates
Systematic name: (2E,6E)-farnesyl-diphosphate diphosphate-lyase (alpha-eudesmol-forming)

Comment:
- The recombinant enzyme from ginger (Zingiber zerumbet) gives 62.6% beta-eudesmol, 16.8% 10-epi-gamma-eudesmol, 10% alpha-eudesmol, and 5.6% aristolene. cf. EC 4.2.3.68 (beta-eudesmol synthase) and EC 4.2.3.84 (10-epi-gamma-eudesmol synthase)

Orthologs:
- beta/10-epi-gamma/alpha-eudesmol synthase (ZSS2, K22055)

History:
- EC 4.2.3.85 created 2011

References:
- Yu F et al. Isolation and functional characterization of a beta-eudesmol synthase, a new sesquiterpene synthase from Zingiber zerumbet Smith. FEBS Lett 582:565-72 (2008) PMID:18242187
